Organism: Homo sapiens

Regulation collected from pathway and interaction resources:
1. PLXNB1 (Plexin-B1) activates [this gene product] [CellPhoneDB, DIP, HINT, HPMR, HPRD, IntAct, Ramilowski2015, Wang; PMID 29981480, 20877282, 10520995, 11937491]
2. CD72 (B-cell differentiation antigen CD72) acts on [this gene product] [CellPhoneDB, HPRD, Ramilowski2015; PMID 11114375, 12882840]
3. PTPRC (Receptor-type tyrosine-protein phosphatase C) acts on [this gene product] [CellPhoneDB, HPRD; PMID 11254687, 8955171]
4. MET (Hepatocyte growth factor receptor) activates [this gene product] [HPMR, Wang; PMID 12198496]
5. MYC (Myc proto-oncogene protein) inhibits [this gene product] [SPIKE; PMID 17093053]
6. Signalling regulators without a cited paper, each activates [this gene product]: ERBB2 [Ramilowski2015, Wang]
7. FOXP3 (Forkhead box protein P3) regulates transcription of [this gene product] [HTRIdb; PMID 20554955]
8. HIF1A (Hypoxia-inducible factor 1-alpha) induces transcription of [this gene product] [Pavlidis2021; PMID 19762474]
9. Binding partners, no direction known: [this gene product] [DIP, HINT, HPRD, IntAct; PMID 20877282, 12958590, 11254687, 1530858]

Intercellular roles and location: adhesion, cell adhesion, cell surface, cell surface ligand, extracellular, intracellular, plasma membrane, plasma membrane transmembrane, receptor, transmembrane, transmembrane predicted

Target: SEMA4D
Identifier: Q92854
Protein name: Semaphorin-4D